Kinetic measurements of one enzymatic reaction
Spinacia oleracea: enoyl-[acyl-carrier-protein] reductase (NADH) (EC 1.3.1.9). Source: Purification and characterizations of beta-Ketoacyl-[acyl-carrier-protein] reductase, beta-hydroxyacyl-[acyl-carrier-protein] dehydrase, and enoyl-[acyl-carrier-protein] reductase from Spinacia oleracea leaves (PMID 6756317).
  - reverse direction; tissue leaf; 25 °C; Km(trans-Dec-2-enoyl-[acp]) 1.1e-06 M, concentration(trans-Dec-2-enoyl-[acp]) 0 to 1.7e-05 M, Vmax 0.0004467 mol s^-1 g^-1, concentration(NADH) 0.0002 M, concentration(unknown compound) 0.00025 mg/ml

Reaction: NAD+ + Decanoyl-[acp] <-> NADH + H+ + trans-Dec-2-enoyl-[acp] (SABIO-RK)